Regulon: EutR regulon
Species: Burkholderia vietnamiensis G4
Database: RegPrecise 3
Regulator family: RpiR
Regulator locus tag: Bcep1808_5278
Regulog: EutR - Burkholderia
Regulator type: Transcription factor
Size: 2 genes in 2 operons
Method: comparative genomics reconstruction; positions are relative to the first gene's start codon

Regulated operons:
- eutR. Site: AATGTTTGATTCGTTACACG at -166 (score 4.8). Genes: eutR (Bcep1808_5278): Transcriptional regulator of ethanolamine utilization, RpiR family.
- PF01019. Sites: CGTGTAACGAATCAAACATT at -213 (score 4.8); AATGTATCGTTCATTACATT at -99 (score 5.6). Genes: PF01019 (Bcep1808_5277): Gamma-glutamyltranspeptidase (EC 2.3.2.2).
